Acetylcysteine
Chlorocebus aethiops, Comparative Toxicogenomics Database, MeSH D000111

Interactions in context:
- Acetylcysteine inhibits the reaction [Cadmium Chloride results in decreased expression of SOD3 mRNA] (PMID 21881231)
- Acetylcysteine inhibits the reaction [Cadmium Chloride results in decreased expression of SOD3 protein] (PMID 21881231)

Effects on cell and tissue processes:
- Acetylcysteine inhibits the reaction [Cadmium Chloride results in increased cell death], in COS Cells (PMID 21881231)
